# MMUT
Organism: Homo sapiens
Identifier: P22033
Protein name: Methylmalonyl-CoA mutase, mitochondrial

Regulation collected from pathway and interaction resources:
Binding partners, no direction known: MMAA [HINT, HPRD, IntAct, KEGG; PMID 16641088, 20876572, 28497574, 37468522]; MMUT [HINT, HPRD, Lit-BM-17; PMID 20876572, 2453061, 37468522, 6102092]

Intercellular roles and location: intracellular